Reaction: 1D-myo-inositol 1-phosphate (MNXM1364687) + Dag hs 18 0 18 0 (MNXM146135) = Pail hs 18 0 18 0 (MNXM147537) + H2O (WATER)
Not balanced or not checked.
Compounds:
- 1D-myo-inositol 1-phosphate (MNXM1364687; chebi:58433), C6H11O9P, charge -2, SMILES O=P([O-])([O-])O[C@@H]1[C@H](O)[C@H](O)[C@@H](O)[C@H](O)[C@H]1O
- Dag hs 18 0 18 0 (MNXM146135; biggM:dag_hs_18_0_18_0)
- Pail hs 18 0 18 0 (MNXM147537; biggM:pail_hs_18_0_18_0)
- H2O (WATER; mnx:WATER), H2O, charge 0, SMILES [H]O[H]

The same reaction in each source database:
- BiGG: H+ + 1D-myo-Inositol 1-phosphate + Dag hs 18 0 18 0[c] = H2O H2O + Pail hs 18 0 18 0[c]

Names: PIPLC 18 0 18 0

Source identifiers: BiGG PIPLC_18_0_18_0
MetaNetX MNXR102857
